Left side:
- 1,2-di-(9Z-octadecenoyl)-glycerol [1,2-dioleoylglycerol]: CHEBI:52323; formula C39H72O5, charge 0; SMILES CCCCCCCC/C=C\CCCCCCCC(=O)OCC(CO)OC(=O)CCCCCCC/C=C\CCCCCCCC
- H2O [water]: CHEBI:15377; formula H2O, charge 0; SMILES O
Right side:
- 2-(9Z-octadecenoyl)-glycerol [2-oleoylglycerol]: CHEBI:73990; formula C21H40O4, charge 0; SMILES CCCCCCCC/C=C\CCCCCCCC(=O)OC(CO)CO
- (9Z)-octadecenoate [oleate]: CHEBI:30823; formula C18H33O2, charge -1; SMILES CCCCCCCC/C=C\CCCCCCCC(=O)[O-]
- H(+) [hydron]: CHEBI:15378; formula H, charge 1; SMILES [H+]
Reaction SMILES (left to right): CCCCCCCC/C=C\CCCCCCCC(=O)OCC(CO)OC(=O)CCCCCCC/C=C\CCCCCCCC.[H]O[H]>>CCCCCCCC/C=C\CCCCCCCC(=O)OC(CO)CO.CCCCCCCC/C=C\CCCCCCCC(=O)[O-].[H+]
Status: approved, chemically balanced.

Enzymes curated in Swiss-Prot (6 proteins, 6 organisms):
- Rattus norvegicus (Rat): Lipe, Hormone-sensitive lipase (P15304; physiological direction left-to-right; experimental; PMID:6643478)
- Bos taurus (Bovine): LIPE, Hormone-sensitive lipase (P16386; physiological direction left-to-right; by similarity)
- Homo sapiens (Human): LIPE, Hormone-sensitive lipase (Q05469; physiological direction left-to-right; by similarity)
- Ictidomys tridecemlineatus (Thirteen-lined ground squirrel) (Spermophilus tridecemlineatus): LIPE, Hormone-sensitive lipase (Q9R101; physiological direction left-to-right; by similarity)
- Mus musculus (Mouse): Lipe, Hormone-sensitive lipase (P54310; physiological direction left-to-right; by similarity)
- Sus scrofa (Pig): LIPE, Hormone-sensitive lipase (Q68J42; physiological direction left-to-right; by similarity)

Literature: PMID:6643478

These participants make up RHEA:38659: 1,2-di-(9Z-octadecenoyl)-glycerol + H2O = 2-(9Z-octadecenoyl)-glycerol + (9Z)-octadecenoate + H(+)
Gene Ontology function: GO:0120516 diacylglycerol lipase activity
Specific form of: 1,2-di-(9Z-octadecenoyl)-glycerol + H2O = (9Z-octadecenoyl)-glycerol + (9Z)-octadecenoate + H(+) (RHEA:38455)
